ACAD8 (Homo sapiens): relations recorded in KEGG
The pairs below are inferred automatically from reactions and complexes. Any citations are for those, not for the pair itself.

ACAD8 catalyses a step that follows the step catalysed by CH25H; FADS2; RETSAT; SCD5; SRD5A3.
ACAD8 catalyses a step that precedes the step catalysed by CH25H; FADS2; RETSAT; SCD5; SRD5A3.